# cyclin-dependent kinase 2-associated protein 2
KEGG ortholog K26455
Symbol: CDK2AP2

Pathways
  ATP-dependent chromatin remodeling (map03082)

Genes in model organisms
  Homo sapiens (human): CDK2AP2
  Mus musculus (house mouse): Cdk2ap2
  Rattus norvegicus (rat): Cdk2ap2
